MNXR206450: reaction in the MetaNetX namespace

Reaction: H(+) (MNXM1) [side 1] + ADP (MNXM40333) [side 1] + 1-propionyl-2-butanoyl-sn-glycero-3-phospho-L-serine (MNXM732661) [side 2] + phosphate (MNXM9) [side 1] = ATP (MNXM3) [side 1] + 1-propionyl-2-butanoyl-sn-glycero-3-phospho-L-serine (MNXM732661) [side 1] + H2O (WATER) [side 1]
Mass and charge balanced. Transport between compartments.
Compounds:
- H(+) (MNXM1; mnx:PROTON), H, charge 1, SMILES [H+]
- ADP (MNXM40333; chebi:456216), C10H12N5O10P2, charge -3, SMILES NC1=NC=NC2=C1N=CN2[C@@H]1O[C@H](COP(=O)([O-])OP(=O)([O-])[O-])[C@@H](O)[C@H]1O
- 1-propionyl-2-butanoyl-sn-glycero-3-phospho-L-serine (MNXM732661; slm:000006318), C13H23NO10P, charge -1, SMILES CCCC(=O)O[C@H](COC(=O)CC)COP(=O)([O-])OC[C@H]([NH3+])C(=O)[O-]
- phosphate (MNXM9; chebi:43474), HO4P, charge -2, SMILES [H]OP(=O)([O-])[O-]
- ATP (MNXM3; chebi:30616), C10H12N5O13P3, charge -4, SMILES NC1=NC=NC2=C1N=CN2[C@@H]1O[C@H](COP(=O)([O-])OP(=O)([O-])OP(=O)([O-])[O-])[C@@H](O)[C@H]1O
- H2O (WATER; mnx:WATER), H2O, charge 0, SMILES [H]O[H]

The same reaction in each source database:
- VMH PSFLIPm: Water [cytosol] + ATP [cytosol] + phosphatidylserine [cytosol] => h [cytosol] + ADP [cytosol] + hydrogenphosphate [cytosol] + phosphatidylserine [mitochondrion]
- VMH PSHSABCtc: Water [cytosol] + ATP [cytosol] + phosphatidylserine [cytosol] => h [cytosol] + ADP [cytosol] + hydrogenphosphate [cytosol] + phosphatidylserine [extracellular]
